Regulon: BirA regulon
Organism: Lactobacillus fermentum IFO 3956
Source: RegPrecise 3
Regulator type: Transcription factor
Regulation mode: repressor
Size: 2 genes in 1 operons
Method: comparative genomics reconstruction; positions are relative to the first gene's start codon
Biological process: Biotin biosynthesis
Effector: Biotin
Regulator family: BirA
Regulator locus tag: LAF_0322
Regulog: BirA - Lactobacillaceae

Regulated operons:
Operon bioY-birA
  Site: ATTGTAACC-(16)-GGTTACAAA at -54 (score 8.5)
  bioY (LAF_0321): Substrate-specific component BioY of biotin ECF transporter
  birA (LAF_0322): Biotin biosynthesis repressor; Biotin-protein ligase (EC 6.3.4.15)
